uspA
Escherichia coli K-12 MG1655, RegulonDB 14.5

Location: 3640111-3640545, forward strand
Promoter sequences: the transcription start is the capital letter

Genes in order:
1. uspA (b3495): universal stress protein A

Transcription units:
- uspA, from promoter uspAp1 (sigma70), start -128 from uspA, sequence tttatctaacgagtaagcaaggcggattgacggatcatccgggtcgctataaggtaaggaTggtcttaacactgaatcttt; activated by ppGpp, IHF; repressed by FadR; ends at a mapped terminator. Strong evidence, PMID 1453957, 31964733, 32211022.
- uspA, from promoter uspAp2, start -113 from uspA, sequence agcaaggcggattgacggatcatccgggtcgctataaggtaaggatggtcttaacactgaAtctttacggctgggttagcc; ends at a mapped terminator. Strong evidence, PMID 1453957, 31964733, 32211022.
- uspA, from promoter uspAp3, start -111 from uspA, sequence caaggcggattgacggatcatccgggtcgctataaggtaaggatggtcttaacactgaatCtttacggctgggttagcccc; ends at a mapped terminator. Strong evidence, PMID 1453957, 31964733, 32211022.
